vandetanib
Danio rerio, Comparative Toxicogenomics Database, MeSH C452423

Effects on cell and tissue processes:
- vandetanib results in decreased angiogenesis, in Embryo, Nonmammalian, Intestines, Blood Vessels (PMID 35830948)
